(4S)-4-amino-3-oxododecanoyl-[L-seryl-carrier protein ClbE] (cpd48519) in ModelSEED biochemistry

formula C26H48N4O10PR2S, charge 1; SMILES *[NH2+][C@@H](COP(=O)([O-])OCC(C)(C)[C@@H](O)C(=O)NCCC(=O)NCCSC(=O)CC(=O)[C@@H]([NH3+])CCCCCCCC)C(*)=O

MetaCyc 4-amino-3-oxododecanoyl-ClbE

Formed in:
- Malonyl-acyl-carrierprotein- + (2S)-2-aminodecanoyl-[L-seryl-carrier protein ClbE] <=> CO2 + ACP + (4S)-4-amino-3-oxododecanoyl-[L-seryl-carrier protein ClbE] (rxn58243)
Consumed in:
- NADPH + H+ + (4S)-4-amino-3-oxododecanoyl-[L-seryl-carrier protein ClbE] <=> NADP + (3S,4S)-4-amino-3-hydroxydodecanoyl-[L-seryl-carrier protein ClbE] (rxn57622)